(Gal)3(GalNAc)1(Glc)1(GlcNAc)1(LFuc)1(Cer)1 (cpd21545) in ModelSEED biochemistry

KEGG G00057

Formed in:
- UDP-galactose + Type II A antigen <=> UDP + (Gal)3(GalNAc)1(Glc)1(GlcNAc)1(LFuc)1(Cer)1 (rxn39648)
Consumed in:
- GDP-L-fucose + (Gal)3(GalNAc)1(Glc)1(GlcNAc)1(LFuc)1(Cer)1 <=> GDP + Type IIIH glycolipid (rxn31494)